ASL (Homo sapiens): relations recorded in PhosphoSitePlus

ASL has its phosphorylation controlled by MAPK1 [PMID 36270249]; MAPK3 [PMID 36270249].